H2-Q9 (MGI:MGI:95938)
GO-CAM causal activity model. Organism: Mus musculus.

Annotated activities:
- H2-Q9 acts causally upstream of or within positive regulation of T cell mediated cytotoxicity [direct assay: PMID 18541714]
- H2-Q9 acts causally upstream of or within cellular response to type II interferon [direct assay: PMID 9746747]
- H2-Q9 acts causally upstream of or within positive regulation of type II interferon production [direct assay: PMID 18541714]
- H2-Q9 acts causally upstream of or within defense response to virus [direct assay: PMID 18541714]
- H2-Q9 acts causally upstream of or within antigen processing and presentation of endogenous peptide antigen via MHC class Ib [direct assay: PMID 18541714]
- H2-Q9 has peptide antigen binding [direct assay: PMID 18541714]
Other statements:
- H2-Q9 (located in cell surface) [direct assay: PMID 10208972]
- H2-Q9 (located in external side of plasma membrane) [direct assay: PMID 18541714]
- H2-Q9 (part of MHC class Ib protein complex) [direct assay: PMID 18541714]